Regulon: S15 regulon
Species: Azotobacter vinelandii AvOP
Database: RegPrecise 3
Biological process: Ribosome biogenesis
Regulator family: RF00114
Regulog: S15 - Pseudomonadaceae
Regulator type: RNA regulatory element
Size: 1 genes in 1 operons
Method: comparative genomics reconstruction; positions are relative to the first gene's start codon

Regulated operons:
Operon rpsO
  Element: CCCGGCCTGCTGAAG... at -68 (score 42)
  rpsO (Avin_42790): SSU ribosomal protein S15p (S13e)
